A pathway curated in 278 organisms.

Sub-pathway: 1,4-dihydroxy-2-naphthoate from chorismate
Step 1 of 7:
- Isochorismate synthase MenF (EC 5.4.4.2), 4 proteins: chorismate = isochorismate
- Putative isochorismate synthase MenF (EC 5.4.4.2), 2 proteins: chorismate = isochorismate
Step 2 of 7:
- 2-succinyl-5-enolpyruvyl-6-hydroxy-3-cyclohexene-1-carboxylate synthase (EC 2.2.1.9), 262 proteins: isochorismate + 2-oxoglutarate + H(+) = 5-enolpyruvoyl-6-hydroxy-2-succinyl-cyclohex-3-ene-1-carboxylate + CO2
Step 3 of 7:
- 2-succinyl-6-hydroxy-2,4-cyclohexadiene-1-carboxylate synthase (EC 4.2.99.20), 61 proteins: 5-enolpyruvoyl-6-hydroxy-2-succinyl-cyclohex-3-ene-1-carboxylate = (1R,6R)-6-hydroxy-2-succinyl-cyclohexa-2,4-diene-1-carboxylate + pyruvate
- Putative 2-succinyl-6-hydroxy-2,4-cyclohexadiene-1-carboxylate synthase (EC 4.2.99.20), 2 proteins: 5-enolpyruvoyl-6-hydroxy-2-succinyl-cyclohex-3-ene-1-carboxylate = (1R,6R)-6-hydroxy-2-succinyl-cyclohexa-2,4-diene-1-carboxylate + pyruvate
Step 4 of 7:
- o-succinylbenzoate synthase (EC 4.2.1.113), 85 proteins: (1R,6R)-6-hydroxy-2-succinyl-cyclohexa-2,4-diene-1-carboxylate = 2-succinylbenzoate + H2O
- o-succinylbenzoate synthase (EC 4.2.1.113, 5.1.1.-), 5 proteins: (1R,6R)-6-hydroxy-2-succinyl-cyclohexa-2,4-diene-1-carboxylate = 2-succinylbenzoate + H2O
Step 5 of 7:
- 2-succinylbenzoate--CoA ligase (EC 6.2.1.26), 45 proteins: 2-succinylbenzoate + ATP + CoA = 2-succinylbenzoyl-CoA + AMP + diphosphate
- Probable 2-succinylbenzoate--CoA ligase (EC 6.2.1.26), 2 proteins: 2-succinylbenzoate + ATP + CoA = 2-succinylbenzoyl-CoA + AMP + diphosphate
Step 6 of 7:
- 1,4-dihydroxy-2-naphthoyl-CoA synthase (EC 4.1.3.36), 20 proteins: 2-succinylbenzoyl-CoA + H(+) = 1,4-dihydroxy-2-naphthoyl-CoA + H2O
Step 7 of 7:
- 1,4-dihydroxy-2-naphthoyl-CoA hydrolase (EC 3.1.2.28), 33 proteins: 1,4-dihydroxy-2-naphthoyl-CoA + H2O = 1,4-dihydroxy-2-naphthoate + CoA + H(+)
- 1,4-dihydroxy-2-naphthoyl-CoA thioesterase 1 (EC 3.1.2.-), 1 protein
- 1,4-dihydroxy-2-naphthoyl-CoA thioesterase 2 (EC 3.1.2.-), 1 protein

Pathway: 1,4-dihydroxy-2-naphthoate biosynthesis (quinol/quinone metabolism).
